Curated chemical-gene interactions, Comparative Toxicogenomics Database
Organism: Mus musculus

Interactions in context:
- the compound inhibits the reaction [Trinitrobenzenesulfonic Acid results in increased activity of MPO protein] (PMID 24345466)
- J 113397 inhibits the reaction [the compound inhibits the reaction [Trinitrobenzenesulfonic Acid results in increased activity of MPO protein]] (PMID 24345466)

Effects on cell and tissue processes:
- the compound inhibits the reaction [Trinitrobenzenesulfonic Acid results in increased leukocyte migration involved in inflammatory response], in Colon (PMID 24345466)
- J 113397 inhibits the reaction [the compound inhibits the reaction [Trinitrobenzenesulfonic Acid results in increased leukocyte migration involved in inflammatory response]], in Colon (PMID 24345466)

Compound: 8-(bis(2-methylphenyl)methyl)-3-phenyl-8-azabicyclo(3.2.1)octan-3-ol (MeSH C530605)
